# yqfZ to ispG operon

Organism: Bacillus subtilis 168
Source: SubtiWiki

Genes in order:
1. yqfZ (BSU_25060)
2. ispG (BSU_25070): 1-hydroxy-2-methyl-2-(E)-butenyl-4-diphosphate synthase

Sigma factor: sigE
Repressed by: spoIIID
